MNXR150905: primary alcohol:cytochrome cL oxidoreductase

Reaction: an aldehyde + 2 Ferrocytochrome cL = Primary alcohol + 2 an oxidized cytochrome cL
Not balanced or not checked.
EC numbers: 1.1.2.7 (methanol dehydrogenase (cytochrome c))

The same reaction in each source database:
- KEGG R10713 (primary alcohol:cytochrome cL oxidoreductase): Primary alcohol + 2 Ferricytochrome cL <=> Aldehyde + 2 Ferrocytochrome cL + 2 H+
